YOR192C-A (SGD:S000007353)
Organism: Saccharomyces cerevisiae S288C
Type: Gene Ontology causal activity model

Annotated activities:
- YOR192C-A has RNA binding [sequence similarity: PMID 9582191]
- YOR192C-A acts in retrotransposition [sequence similarity: PMID 9582191]
Other statements:
- YOR192C-A (located in retrotransposon nucleocapsid) [sequence similarity: PMID 9582191]